TNF (Homo sapiens): relations recorded in Comparative Toxicogenomics Database (part 1 of 4)
Pathway Commons computed the links between genes from records about chemicals. Many just mean that two genes share a chemical or a treatment in the cited papers.

TNF catalyses a step that follows the step catalysed by ABCC2 [PMID 29681089, 32613688]; ACE [PMID 14738173, 16784723, 17192516, 18549505, 21334316, 32613688]; ADRB2 [PMID 16784723, 17192516, 17369603, 18549505, 21334316, 32613688]; AGT [PMID 29084084, 32613688]; ANXA1 [PMID 16784723, 17192516, 18549505, 21334316, 21777521, 32613688]; BDNF [PMID 17172126, 32613688]; CAT [PMID 10899936, 16784723, 17192516, 18549505, 21334316, 32613688]; CAV1 [PMID 18296501, 32613688]; CD28 [PMID 14607919, 32613688]; CES1 [PMID 1515551, 21049984]; CES2 [PMID 1515551, 21049984]; CPD [PMID 21688280, 32613688]; CPS1 [PMID 14718356, 32613688]; CSF1 [PMID 8193360, 32613688]; CSF1R [PMID 7884313, 32613688]; CSF2 [PMID 8193360, 32613688]; CYP2E1 [PMID 18845238, 32613688]; DDAH2 [PMID 32135237, 32613688]; DUSP1 [PMID 16784723, 17192516, 18549505, 21334316, 21911040, 32613688]; EDN1 [PMID 11187978, 32613688]; EGF [PMID 16784723, 17192516, 17805209, 18549505, 21334316, 32613688]; ESR1 [PMID 18296501, 32613688]; F2 [PMID 8408661, 10027849, 16293890, 16784723, 22244921, 32613688]; FADS1 [PMID 1515551]; FGF20 [PMID 12360478, 16784723, 17192516, 18549505, 21334316, 32613688].
TNF catalyses a step that follows the step catalysed by GCLM [PMID 12975258, 32613688]; GSTM2 [PMID 10905636, 16784723, 17192516, 18549505, 21334316, 32613688]; GSTM3 [PMID 10905636, 16784723, 17192516, 18549505, 21334316, 32613688]; HIF1A [PMID 16784723, 17192516, 18549505, 20042640, 21334316, 32613688]; HLA-DRB1 [PMID 17075829, 32613688]; HMOX1 [PMID 16784723, 17192516, 18549505, 19428335, 20888885, 21334316 and 2 more]; HPGD [PMID 16784723, 17192516, 18549505, 19584167, 21334316, 32613688]; IFNG [PMID 10205001, 11161985, 11520904, 11529938, 11907163, 12244038 and 11 more]; IL10 [PMID 7582491, 12548226, 16784723, 17192516, 18549505, 21334316 and 1 more]; IL1A [PMID 8218930, 15167967, 16784723, 16968468, 17192516, 18549505 and 3 more]; IL1B [PMID 1515551, 1993070, 7519435, 7582491, 8903404, 8982730 and 52 more]; IL4 [PMID 12115740, 32613688]; IL5 [PMID 18206661, 32613688]; INS [PMID 16373398, 23504962, 28951307, 32613688]; KNG1 [PMID 10535458, 12672649, 32613688]; LEP [PMID 9312173, 32613688]; NOS1 [PMID 10206825, 10956627, 17098364, 25766886, 32613688]; NOS2 [PMID 8975779, 9288130, 9706149, 9743513, 10188978, 10450786 and 65 more]; NOS3 [PMID 10956627, 11740345, 12677255, 15207323, 15956360, 16344378 and 12 more]; NOX5 [PMID 18556569, 32613688]; NQO1 [PMID 17490654, 32613688]; PDGFA [PMID 16784723, 17192516, 18549505, 19201774, 21334316, 32613688]; PIK3CA [PMID 25601987, 32613688]; PLA2G2A [PMID 10027849, 16784723]; PLA2G5 [PMID 1515551, 9495842].
TNF catalyses a step that follows the step catalysed by PLD1 [PMID 16784723, 17192516, 17640750, 18549505, 21334316, 32613688]; PLD2 [PMID 16784723, 17192516, 17640750, 18549505, 21334316, 32613688]; PPARG [PMID 16527820, 32613688]; PRKAA1 [PMID 20580385, 32613688]; PRL [PMID 21688280, 32613688]; PTGES [PMID 16784723, 17192516, 17369862, 18549505, 19428335, 20042640 and 2 more]; PTGES2 [PMID 16784723, 17192516, 18549505, 21334316, 32613688]; PTGS1 [PMID 10231640, 10718109, 14508638, 16784723, 16894348, 17084486 and 6 more]; PTGS2 [PMID 7575673, 8621535, 8662662, 9266823, 9705326, 10231640 and 59 more]; SIRT1 [PMID 16784723, 17192516, 18549505, 20844277, 21334316, 23257246 and 1 more]; SLC7A7 [PMID 11544277, 32613688]; SOD1 [PMID 12489993, 32613688]; SOD2 [PMID 11929863, 14514642, 16784723, 17192516, 18549505, 20110409 and 3 more]; SRC [PMID 18296501, 32613688]; TBXAS1 [PMID 16784723]; VEGFA [PMID 16784723, 17192516, 18549505, 21334316, 21681689, 32613688]; XDH [PMID 20888885, 32613688].
TNF catalyses a step that precedes the step catalysed by ABCB1 [PMID 11147995, 15290871, 16030167, 22433871]; ABCB4 [PMID 15696852, 22433871]; ABCC3 [PMID 16030167, 35066093]; ABCC4 [PMID 1515551, 1993070, 9576062, 12743569, 15489888, 16492401 and 10 more]; AGT [PMID 12723939, 16492401, 16754782, 16891052, 16968468, 17026986 and 10 more]; AKR1C2 [PMID 1993070, 8573067, 11158055, 16891052, 19092986]; AKR1C3 [PMID 1993070, 12743569, 16030167, 16891052, 17950253, 19010312 and 3 more]; AKR1C4 [PMID 11158055, 16891052, 19092986]; AKR1D1 [PMID 16030167, 16891052, 18624455, 19092986, 30928400]; ALPP [PMID 1495895, 16030167]; APOA1 [PMID 20621171]; APP [PMID 1515551, 1993070, 9576062, 12743569, 15489888, 16492401 and 9 more]; CES1 [PMID 1993070, 19092986, 21049984]; CES2 [PMID 1993070, 19092986, 21049984]; CGA [PMID 1515551, 1993070, 9576062, 12743569, 15489888, 16492401 and 18 more]; CGB3 [PMID 16030167, 22429990]; CGB5 [PMID 16030167, 22429990]; CGB8 [PMID 16030167, 22429990]; COMT [PMID 11160877, 14999072, 16030167, 22285433]; CP [PMID 12572680, 16793930, 20655381]; CXCL8 [PMID 15780010, 16891052, 19092986]; CYP11B2 [PMID 12783697, 16030167]; CYP19A1 [PMID 9435150, 12568797, 12628686, 16024248, 16030167, 16033851 and 8 more]; CYP1A1 [PMID 10910964, 11186135, 15142886, 15377160, 15507517, 15805301 and 4 more]; CYP1A2 [PMID 10910964, 15961252, 16030167, 16790556].
TNF catalyses a step that precedes the step catalysed by CYP1B1 [PMID 10910964, 11074351, 15142886, 15285606, 15377160, 15507517 and 6 more]; CYP2C19 [PMID 9714305, 16030167]; CYP3A4 [PMID 2271712, 9047321, 9714305, 16030167, 16790556]; CYP4A11 [PMID 1515551, 1993070, 9576062, 12743569, 15489888, 16492401 and 9 more]; DHRS11 [PMID 16030167, 30926317]; DHRS3 [PMID 16030167, 25451588]; DHRS7 [PMID 16030167, 24246760]; EGFR [PMID 1515551, 1993070, 9576062, 12743569, 15489888, 16213893 and 9 more]; F2 [PMID 1515551, 1993070, 2030746, 9576062, 12743569, 15489888 and 12 more]; FLG [PMID 16030167, 30245359]; FSHB [PMID 15781295, 15967414, 16030167, 16837613, 16891052, 17028438 and 13 more]; FXN [PMID 16793930, 17101455]; GJA1 [PMID 17687502, 24898700]; GPX1 [PMID 7534305, 8428933, 9374527, 10802230, 12723939, 15184668 and 2 more]; GPX2 [PMID 7534305, 8428933, 9374527, 10802230, 12723939, 19608869 and 1 more]; GSR [PMID 1901343, 7956951, 20943792]; GSTA1 [PMID 8886613, 9084911, 9535218, 10802230, 15946636, 20626112 and 1 more]; GSTA2 [PMID 9084911, 9535218, 9877184, 10802230, 15077012, 15946636 and 3 more]; GSTA4 [PMID 9535218, 10802230, 14727915, 20626112, 27793764]; GSTM1 [PMID 6095330, 7826396, 8886613, 9084911, 9535218, 9545290 and 4 more]; GSTM2 [PMID 8924604, 9535218, 10802230, 10858281, 20626112, 27793764]; GSTM3 [PMID 9535218, 9545290, 10802230, 20626112, 27793764]; GSTP1 [PMID 7534305, 7826396, 8886613, 9374527, 9535218, 9877184 and 7 more]; GSTT1 [PMID 9535218, 10802230, 14727918, 20626112, 27793764]; GSTZ1 [PMID 1846734, 7534305, 9374527, 9535218, 10802230, 12723939 and 4 more].
TNF catalyses a step that precedes the step catalysed by HADH [PMID 10600649, 16030167]; HSD17B1 [PMID 16030167, 16054388, 18855374]; HSD17B12 [PMID 16030167, 16166196, 17280614, 17641292]; HSD17B2 [PMID 16030167, 16054388]; HSD17B3 [PMID 16030167, 17071532, 17158782]; HSD17B4 [PMID 16030167, 16054388]; HSD17B7 [PMID 16030167, 16054388]; HSD3B1 [PMID 16030167, 16054388]; IFNG [PMID 12723939, 16492401, 16754782, 16968468, 17026986, 17157857 and 8 more]; IGF2 [PMID 16030167, 24055520]; IL10 [PMID 1993070, 12548226, 12743569]; IL1A [PMID 1993070, 2458983, 12743569, 19306086, 21513769]; IL1B [PMID 1515551, 1993070, 9176145, 9576062, 10802230, 10843709 and 39 more]; IL4 [PMID 1515551, 1993070, 9576062, 12743569, 15489888, 16492401 and 10 more]; INHBA [PMID 16891052, 19092986, 20660033]; INS [PMID 12723939, 16492401, 16754782, 16968468, 17026986, 17157857 and 9 more]; LDHB [PMID 7956951, 20943792, 23437403]; LDLR [PMID 12107554, 20621171]; LHB [PMID 15525572, 15967414, 16303614, 16522735, 16891052, 17379658 and 9 more]; LYPLA2 [PMID 1993070, 19092986, 25301951]; MAOA [PMID 14999072, 26721607]; MAOB [PMID 14999072, 26721607, 30036687]; MPO [PMID 7534305, 9374527, 9535218, 10802230, 12723939, 16492401 and 14 more]; MTF1 [PMID 22345571, 26529669]; NNT [PMID 7956951, 20943792, 23504317].
TNF catalyses a step that precedes the step catalysed by NOS3 [PMID 12723939, 16492401, 16754782, 16968468, 17026986, 17157857 and 7 more]; NQO1 [PMID 16793930, 17178108]; NR1I3 [PMID 7956951, 20943792, 32428594]; OAS1 [PMID 15732009, 24898700]; PAEP [PMID 16030167, 17649829]; PANX1 [PMID 19213873, 24898700]; PC [PMID 7956951, 20943792, 23504317]; PLA2G4A [PMID 1515551, 1993070, 9576062, 12743569, 15489888, 16492401 and 9 more]; PTGS2 [PMID 1515551, 1993070, 9576062, 12743569, 15489888, 16492401 and 11 more]; PTH [PMID 15891005, 23747339]; SCARB1 [PMID 17533223, 17823444, 21291703]; SCT [PMID 14999072, 16168596]; SLC22A7 [PMID 1993070, 15901346, 19092986]; SOD1 [PMID 7534305, 7956951, 9374527, 10802230, 12723939, 19243126 and 4 more]; SOD2 [PMID 7534305, 9374527, 10802230, 11121130, 12723939, 15964507 and 10 more]; SRD5A1 [PMID 16891052, 19092986, 23183084, 25463305]; SULT1A1 [PMID 10623578, 11181495, 14999072, 16030167, 16517757, 17433394]; SULT1A3 [PMID 10623578, 11181495, 14570759, 14999072, 16030167, 19646966]; SULT1E1 [PMID 11301044, 16030167, 18161906, 19646966, 23959441]; TGFB1 [PMID 16030167, 16891052, 18635743, 19092986]; UGT1A1 [PMID 15117964, 15472229, 15593333, 15769885, 16030167, 16051636 and 6 more]; UGT1A10 [PMID 15117964, 15472229, 16030167]; UGT1A3 [PMID 15117964, 15472229, 16030167, 30776358]; UGT1A7 [PMID 15117964, 15502008, 16030167]; UGT1A8 [PMID 15117964, 15472229, 16030167, 17898154].
TNF catalyses a step that precedes the step catalysed by UGT1A9 [PMID 15472229, 16030167]; UGT2B7 [PMID 15472229, 16030167, 16051636, 17898154]; VDR [PMID 15883634, 16048257, 23747339].
TNF changes the state of A1BG [PMID 7532385, 16513158, 19306086, 22345571, 23896426]; A2M [PMID 7532385, 16513158, 19306086, 22345571, 23896426]; ABCC1 [PMID 9535218, 10802230, 15579473, 20626112, 27793764]; ABCG5 [PMID 16030167, 16891052, 17055487, 19092986]; ABCG8 [PMID 16030167, 16891052, 17055487, 19092986]; ACYP1 [PMID 16030167, 27156127]; ADIPOQ [PMID 7956951, 20943792, 24802182]; ADORA1 [PMID 16030167, 19698761]; ADRB2 [PMID 7532385, 11752207, 16513158, 16567806, 19306086]; AFM [PMID 22345571, 23896426]; AGER [PMID 7956951, 19833897, 20943792]; AGR2 [PMID 16030167, 20531310]; AGT [PMID 7532385, 16030167, 16513158, 17026986, 19306086, 19698761 and 3 more]; AHR [PMID 10478797, 15026081, 16030167, 16489025, 16675542, 16891052 and 7 more]; AHSG [PMID 7532385, 16513158, 19306086, 23896426]; AICDA [PMID 16030167, 19139166]; AKR1B1 [PMID 9535218, 10802230, 11306073, 20626112, 27793764]; AKT1 [PMID 7534305, 9374527, 10802230, 12723939, 16030167, 19435893 and 5 more]; ALB [PMID 7532385, 7534305, 7956951, 9374527, 9535218, 10802230 and 15 more]; ALDH3B1 [PMID 17026986, 20699116]; ALDOA [PMID 7532385, 14534351, 16513158, 19306086]; ALG2 [PMID 7532385, 16513158, 18704935, 18997320, 19306086, 23747339 and 1 more]; ALOX5 [PMID 7577949, 18704935, 23747339, 26609140]; ALPP [PMID 16815919, 18704935, 23747339, 26609140]; AMBP [PMID 7532385, 16513158, 19306086, 22345571, 23896426].
TNF changes the state of AMY1A [PMID 7534305, 9374527, 10802230, 12723939, 19608869, 20978231 and 1 more]; ANXA5 [PMID 11578147, 16076491, 18704935, 23747339, 26609140]; AOC1 [PMID 12072962, 18704935, 23747339, 26609140]; APCS [PMID 7532385, 16513158, 19306086, 22345571, 23896426]; APLP1 [PMID 7532385, 16513158, 19306086, 24855651]; APLP2 [PMID 7532385, 16513158, 19306086, 24855651]; APOA1 [PMID 7532385, 16513158, 17823444, 19306086, 20621171, 22345571 and 1 more]; APOA2 [PMID 7532385, 16513158, 19306086, 22345571, 23896426]; APOA4 [PMID 7532385, 16513158, 19306086, 22345571, 23896426]; APOB [PMID 7532385, 7956951, 16513158, 19306086, 19489629, 20943792 and 2 more]; APOE [PMID 7532385, 7956951, 16513158, 19306086, 20943792, 22345571 and 2 more]; APOL1 [PMID 7532385, 16513158, 19306086, 23896426]; APP [PMID 7532385, 7534305, 9374527, 10802230, 12182891, 12723939 and 22 more]; AR [PMID 12676605, 12730620, 14565775, 14751673, 15336702, 15597887 and 16 more]; ARF6 [PMID 16030167, 27156127]; ARHGDIB [PMID 1993070, 12743569, 15843042]; ARNT [PMID 7532385, 11739637, 16030167, 16513158, 16675542, 19306086 and 3 more]; AS3MT [PMID 7534305, 9374527, 9535218, 10802230, 12723939, 19608869 and 6 more]; ASPA [PMID 7532385, 16513158, 17027983, 17194761, 19306086]; ATF1 [PMID 1515551, 1993070, 9576062, 12164941, 12743569, 15489888 and 9 more]; ATF3 [PMID 1515551, 1993070, 9576062, 12743569, 15489888, 16492401 and 9 more]; ATF4 [PMID 9535218, 10802230, 20626112, 24515801, 27793764]; ATM [PMID 7534305, 9374527, 10802230, 12723939, 19608869, 20978231 and 1 more]; ATP4A [PMID 16030167, 27156127]; ATP5PF [PMID 9176145, 10802230, 10843709, 10973919, 10975995, 11264281 and 18 more].
TNF changes the state of ATP7A [PMID 7534305, 9374527, 10802230, 12723939, 19608869, 20978231 and 1 more]; ATP7B [PMID 7534305, 9374527, 10802230, 12723939, 19608869, 20978231 and 1 more]; ATR [PMID 25748550]; ATXN3 [PMID 7532385, 16513158, 17300980, 19306086]; AZGP1 [PMID 7956951, 20943792, 22345571, 23896426, 24802182]; B2M [PMID 22345571, 22995156, 33857584]; BAX [PMID 1515551, 1993070, 9576062, 12743569, 15489888, 16492401 and 8 more]; BCL2 [PMID 9176145, 10802230, 10843709, 10973919, 10975995, 11264281 and 18 more]; BCL2L1 [PMID 10970901, 22345571]; BDKRB1 [PMID 7532385, 11880373, 16513158, 17931716, 19306086]; BECN1 [PMID 7534305, 9374527, 10802230, 12723939, 16030167, 19608869 and 3 more]; BGLAP [PMID 22345571, 31756223]; BID [PMID 7532385, 7534305, 7956951, 9176145, 9374527, 9535218 and 78 more]; BLOC1S1 [PMID 16030167, 29389661, 32088792]; BNIP3; BRCA1 [PMID 16030167, 16417649, 16489025, 20631324]; BRD4 [PMID 7534305, 9374527, 10802230, 12723939, 19608869, 20978231 and 1 more]; BRD8 [PMID 16030167, 29389661, 32088792]; BTRC [PMID 16030167, 26990689]; C1QB [PMID 7532385, 16513158, 19306086, 22345571, 23896426]; C1QC [PMID 7532385, 16513158, 19306086, 22345571, 23896426]; C1R [PMID 7532385, 7956951, 16513158, 19306086, 20943792, 22345571 and 2 more]; C1S [PMID 7532385, 7956951, 16513158, 19306086, 20943792, 22345571 and 2 more]; C2CD3 [PMID 16030167, 27156127]; C3 [PMID 7532385, 16513158, 19306086, 22345571, 23896426].
TNF changes the state of C4B [PMID 7532385, 16513158, 19306086, 22345571, 23896426]; C4BPA [PMID 7532385, 16513158, 19306086, 22345571, 23896426]; C4BPB [PMID 7532385, 16513158, 19306086, 23896426]; C5 [PMID 7532385, 16513158, 19306086, 22345571, 23896426]; C6 [PMID 7532385, 16513158, 19306086, 23896426]; C8A [PMID 7532385, 16513158, 19306086, 23896426]; C8B [PMID 7532385, 16513158, 19306086, 23896426]; C8G [PMID 7532385, 16513158, 19306086, 22345571, 23896426]; CACNA1C; CACNA1E [PMID 16030167, 23197648]; CACNB3 [PMID 16030167, 23197648]; CAD [PMID 16030167, 16675542]; CALM1 [PMID 15381065, 15628869, 18704935, 23747339, 26609140]; CALML5 [PMID 22345571, 23896426]; CALU [PMID 7956951, 20943792, 24802182]; CAPN1 [PMID 16030167, 18704935, 23747339, 24440569, 26609140, 31398423]; CARM1 [PMID 16030167, 20360387]; CASP1 [PMID 7956951, 20943792, 27783111, 35607288, 35961541]; CASP12 [PMID 19442655, 22345571, 37300854]; CASP3 [PMID 1515551, 1993070, 7532385, 7534305, 7956951, 9176145 and 164 more]; CASP7 [PMID 7534305, 9374527, 9535218, 10222263, 10802230, 12723939 and 18 more]; CASP8 [PMID 8681376, 8681377, 9311998, 9501089, 9535218, 10783243 and 16 more]; CASP9 [PMID 1515551, 1993070, 7532385, 7534305, 7956951, 9374527 and 39 more]; CASR [PMID 18704935, 23747339, 26609140]; CATSPERE [PMID 16030167, 27156127].
TNF changes the state of CAV1 [PMID 7534305, 9374527, 10802230, 12723939, 19608869, 20978231 and 2 more]; CAVIN1 [PMID 7534305, 9374527, 10802230, 12723939, 19608869, 20978231 and 1 more]; CBX3 [PMID 16030167, 27156127]; CCDC158 [PMID 16030167, 27156127]; CCDC47 [PMID 16030167, 27156127]; CCL11; CCL17; CCL2 [PMID 1515551, 1993070, 7534305, 7956951, 9374527, 9535218 and 35 more]; CCL20 [PMID 15679580]; CCL21 [PMID 7534305, 9374527, 10802230, 12723939, 19608869, 20978231 and 1 more]; CCL22; CCL25 [PMID 7534305, 9374527, 10802230, 12723939, 19608869, 20978231 and 1 more]; CCL26 [PMID 7534305, 9374527, 10802230, 12723939, 19608869, 20978231 and 1 more]; CCL3 [PMID 1515551, 1993070, 9576062, 12743569, 15489888, 16492401 and 9 more]; CCL4 [PMID 1515551, 1993070, 9576062, 12743569, 15489888, 16492401 and 9 more]; CCL5 [PMID 7534305, 9374527, 9535218, 10802230, 10919993, 12723939 and 17 more]; CCN5 [PMID 16030167, 29389661]; CCND1 [PMID 9705214, 16030167, 19838210, 22345571, 24015267]; CCNE1 [PMID 16030167, 20839231, 22345571, 23624423]; CCNG2 [PMID 16030167, 22596188]; CCS [PMID 7532385, 15736924, 16513158, 19306086]; CD58 [PMID 16030167, 27156127]; CD59 [PMID 7534305, 9374527, 10802230, 12361925, 12723939, 17045307 and 2 more]; CDC14A [PMID 16030167, 27156127]; CDH1 [PMID 7532385, 7534305, 9374527, 10802230, 12723939, 16513158 and 6 more].
TNF changes the state of CDH5 [PMID 7534305, 9374527, 10802230, 12723939, 19608869, 20978231 and 1 more]; CDK1 [PMID 20839231, 22345571]; CDK2 [PMID 9705214, 16030167, 16891052, 18850315, 19092986]; CDK4 [PMID 9705214, 16030167]; CDK5R1 [PMID 18242949, 18704935, 23747339, 26609140]; CDKN1A [PMID 7534305, 9374527, 9705214, 10802230, 12723939, 16030167 and 10 more]; CDKN1B [PMID 16891052, 18850315, 19092986]; CEACAM1 [PMID 7956951, 19924377, 20943792]; CEBPA [PMID 7956951, 20943792, 24376792]; CEBPB [PMID 7534305, 7956951, 9374527, 9378980, 10802230, 12723939 and 6 more]; CEBPD [PMID 7956951, 20943792, 24376792]; CES1 [PMID 16282638, 20621171]; CFB [PMID 7532385, 16513158, 19306086, 22345571, 23896426]; CFH [PMID 7532385, 16513158, 19306086, 22345571, 23896426]; CFI [PMID 7532385, 16513158, 19306086, 22345571, 23896426]; CFL1 [PMID 7956951, 20943792, 24802182]; CHD2 [PMID 7956951, 20943792, 29042441]; CHD9 [PMID 16030167, 29389661]; CHRNA3 [PMID 11711029, 16030167]; CHRNA4 [PMID 11517245, 16030167, 16891052, 19092986]; CHRNB2 [PMID 11517245, 16030167, 16891052, 19092986]; CHRNB4 [PMID 11711029, 16030167]; CHUK [PMID 9430227, 10795740, 10958661, 11429546, 11461927, 15218148 and 2 more]; CLU [PMID 7532385, 7534305, 9374527, 10802230, 12723939, 16513158 and 6 more]; CNOT1 [PMID 16030167, 29389661].
TNF changes the state of COG3 [PMID 16030167, 27156127]; COL1A1 [PMID 7956951, 20943792, 24802182]; COL1A2 [PMID 7956951, 20943792, 24802182]; COL3A1 [PMID 7956951, 20943792, 24802182]; COL4A2 [PMID 7956951, 20943792, 24802182]; COL5A1 [PMID 7956951, 20943792, 24802182]; COL6A1 [PMID 7956951, 20943792, 24802182]; COL6A2 [PMID 7956951, 20943792, 24802182]; COMT [PMID 16030167, 30684530]; CP [PMID 7532385, 16513158, 17242517, 18704935, 19306086, 22345571 and 3 more]; CPN1 [PMID 7532385, 16513158, 19306086, 23896426]; CPN2 [PMID 7532385, 16513158, 19306086, 23896426]; CREB1 [PMID 1515551, 1993070, 9576062, 12164941, 12743569, 15489888 and 9 more]; CREBBP [PMID 16030167, 16417649, 17872375, 19620290, 19698761, 24771768 and 5 more]; CRH [PMID 16891052, 19092986, 20702571]; CRHR1 [PMID 16891052, 19092986, 20702571]; CRP [PMID 16962105, 22433871]; CSF2 [PMID 8398164, 29624745, 32487172]; CSNK2A1 [PMID 7532385, 16513158, 19306086, 22317921]; CTNNB1 [PMID 7532385, 7534305, 9374527, 10802230, 12723939, 16030167 and 8 more]; CTSD [PMID 2278856, 7498097, 7909315, 8384872, 8385571, 16030167 and 3 more]; CTSL [PMID 7956951, 20943792, 24802182]; CXCL1 [PMID 7534305, 9374527, 10802230, 12723939, 19608869, 20978231 and 2 more]; CXCL10 [PMID 1515551, 1993070, 9576062, 12723939, 12743569, 13678430 and 20 more]; CXCL12 [PMID 16030167, 20549624, 22345571, 24015267].
TNF changes the state of CXCL5 [PMID 7534305, 7956951, 9374527, 10802230, 12723939, 19608869 and 4 more]; CXCL6 [PMID 7534305, 9374527, 10802230, 12723939, 19608869, 20978231 and 1 more]; CXCL8 [PMID 1515551, 1993070, 7532385, 7534305, 7956951, 8398164 and 54 more]; CYC1 [PMID 16030167, 27156127]; CYCS [PMID 7534305, 9374527, 10222263, 10356289, 10358093, 10802230 and 15 more]; CYP17A1 [PMID 14522586, 16891052, 19092986]; CYP19A1 [PMID 1515551, 1993070, 9576062, 11522339, 12743569, 15489888 and 14 more]; CYP1A1 [PMID 15026081, 15837795, 15964790, 16030167, 16675542, 22235307 and 3 more]; CYP1A2 [PMID 16030167, 27966929]; CYP1B1 [PMID 16030167, 19563207, 22071320, 24299737, 27966929]; CYP2A6 [PMID 16030167, 17646279]; CYP2C9 [PMID 16030167, 16891052, 19092986, 21768169]; CYP3A4 [PMID 9047321, 9535218, 10802230, 16030167, 18206979, 20626112 and 2 more]; DAXX [PMID 7956951, 14505347, 20943792]; DCD [PMID 7532385, 16513158, 19306086, 22345571, 23896426]; DDIT3 [PMID 1515551, 1993070, 9576062, 12743569, 15489888, 16492401 and 9 more]; DEK [PMID 16030167, 23071688]; DHRS9 [PMID 16030167, 20404318]; DHX30 [PMID 16030167, 29389661]; DKK4 [PMID 7534305, 9374527, 10802230, 12723939, 19608869, 20978231 and 1 more]; DNAJA3 [PMID 16030167, 27156127]; DNAJB11 [PMID 16030167, 27156127]; DNMT1 [PMID 16030167, 20631324, 32986415]; DNMT3B [PMID 16030167, 30684530]; DRD1 [PMID 12887611, 14999072, 15985612].
TNF changes the state of DRD2 [PMID 14999072, 19439595]; DRD3 [PMID 14999072, 30102254, 31323226]; DRD4 [PMID 14999072, 30102254, 31323226]; DSG1 [PMID 22345571, 23896426]; DSP [PMID 7532385, 16513158, 19306086, 22345571, 23896426]; DYSF [PMID 16030167, 27156127]; E2F1 [PMID 16030167, 28880708]; EDN1 [PMID 7534305, 7956951, 9374527, 10802230, 12723939, 14623829 and 9 more]; EEF1A1 [PMID 7532385, 14534351, 16513158, 19306086]; EFHD2 [PMID 16030167, 27156127]; EFR3A [PMID 16030167, 27156127]; EGFR [PMID 16030167, 22345571, 31468104]; EGLN1 [PMID 16649251, 16793930]; EIF2S1 [PMID 16030167, 27156127, 27313093]; EIF4E [PMID 7534305, 9374527, 9545260, 10802230, 12723939, 19608869 and 1 more]; EIF4EBP1 [PMID 7534305, 9374527, 9545260, 10802230, 12723939, 19608869 and 2 more]; ELANE [PMID 20621171, 25920576]; ENAH [PMID 16030167, 27156127]; ENO1 [PMID 7532385, 7956951, 14534351, 16513158, 19306086, 20943792 and 1 more]; ENO2 [PMID 7956951, 20943792, 24802182]; EP300 [PMID 1515551, 1993070, 7956951, 9576062, 12743569, 15489888 and 22 more]; EPAS1 [PMID 22345571, 35504338]; EPO [PMID 10866824, 22345571]; ERBB2 [PMID 7956951, 16483873, 18655187, 20943792, 29991592]; ESR1 [PMID 7532385, 8858116, 9048584, 9168004, 9391166, 9439733 and 211 more].
TNF changes the state of ESR2 [PMID 8650195, 9492041, 10619402, 10964929, 11014220, 11258963 and 63 more]; ESRRA [PMID 1515551, 1993070, 9576062, 12743569, 15489888, 16492401 and 9 more]; ESRRG [PMID 16030167, 22935422]; EZH2 [PMID 16030167, 25088689]; F11 [PMID 22345571, 23896426]; F12 [PMID 7532385, 16513158, 19306086, 22345571, 23896426]; F13B [PMID 7532385, 16513158, 19306086, 23896426]; F2 [PMID 7532385, 16513158, 19306086, 22345571, 23896426]; F5 [PMID 22345571, 23896426]; F8 [PMID 11513607, 18704935, 23747339, 26609140]; FAS [PMID 16030167, 19139166]; FCN3 [PMID 7532385, 16513158, 19306086, 22345571, 23896426]; FEN1 [PMID 16793930, 20622253]; FGA [PMID 7532385, 16513158, 19306086, 23896426]; FGF2 [PMID 7534305, 8849686, 9374527, 10802230, 12723939, 19608869 and 1 more]; FGFR1 [PMID 7534305, 8849686, 9374527, 10802230, 12723939, 19608869 and 1 more]; FHL2 [PMID 15666801, 16030167]; FLNC [PMID 16030167, 27156127]; FLT1 [PMID 16030167, 19828145]; FN1 [PMID 7532385, 7534305, 7956951, 9374527, 10802230, 12723939 and 11 more]; FOS [PMID 16030167, 17157789, 22345571, 24015267]; FOXM1 [PMID 16030167, 20208560]; FOXO1 [PMID 16030167, 16891052, 19092986, 21768169]; FTH1 [PMID 16793930, 17070541]; FTL [PMID 12644586, 16790936, 16793930, 22345571].
TNF changes the state of FTMT [PMID 12644586, 16793930]; FXN [PMID 16793930, 16911956]; G6PC1 [PMID 16030167, 16891052, 19092986, 21768169]; GABBR1 [PMID 15627515, 18704935, 23747339, 26609140]; GABBR2 [PMID 15627515, 18704935, 23747339, 26609140]; GAPDH [PMID 7532385, 9535218, 10802230, 14534351, 16513158, 19306086 and 3 more]; GAST [PMID 9277405, 18704935, 23747339, 26609140]; GC [PMID 22345571, 23896426]; GCG [PMID 838844, 7956951, 20943792]; GCLC [PMID 7532385, 14999072, 16513158, 19306086, 23377617]; GH1 [PMID 838844, 7532385, 7956951, 12915731, 15772906, 16030167 and 5 more]; GHRL [PMID 7956951, 20943792, 28834253]; GIPC1 [PMID 16030167, 27156127]; GLRA1 [PMID 7532385, 16513158, 16842826, 19306086]; GLUD1 [PMID 16030167, 27156127]; GNA12 [PMID 16030167, 27156127]; GNAQ [PMID 16030167, 23665804, 27156127, 29389661, 32088792]; GNB3 [PMID 16030167, 27156127]; GNRH1 [PMID 10566683, 16030167, 16891052, 19092986]; GPC4 [PMID 16030167, 27156127]; GPER1 [PMID 16030167, 17088055, 21300668, 25616260, 28858478, 29790728]; GPS2 [PMID 16030167, 19858209]; GPT [PMID 7956951, 20943792, 37586544]; GREB1 [PMID 16030167, 20068169, 20846786, 23019147, 23583297, 24299737 and 2 more]; GSDMD [PMID 7956951, 20943792, 35607288].
TNF changes the state of GSK3B [PMID 16030167, 26990689]; GSN [PMID 7532385, 7956951, 16030167, 16513158, 19306086, 20943792 and 4 more]; GSTA1 [PMID 9535218, 10802230, 12147362, 20626112, 27793764]; GSTA3 [PMID 9535218, 10802230, 15454730, 15595823, 20626112, 27793764]; GSTM1 [PMID 9535218, 10802230, 20626112, 22085405, 27793764]; GSTZ1 [PMID 9396740, 9535218, 10802230, 11327815, 12852784, 15173170 and 2 more]; GTF2H1 [PMID 19117987]; GUCY1A1 [PMID 12723939, 16492401, 16754782, 16968468, 17026986, 17157857 and 6 more]; GUCY1B1 [PMID 12723939, 16492401, 16754782, 16968468, 17026986, 17157857 and 6 more]; H1-3 [PMID 16030167, 27156127]; H19 [PMID 16030167, 17962382]; H2AX [PMID 36997055]; H4C1; H4C11; H4C12; H4C13; H4C14; H4C15; H4C16; H4C2; H4C3; H4C4; H4C5; H4C6; H4C8.
TNF changes the state of H4C9; HBA1 [PMID 7532385, 16513158, 16793930, 19306086, 22345571, 23896426]; HBA2 [PMID 7532385, 16513158, 16793930, 19306086, 22345571, 23896426]; HBB [PMID 7532385, 7956951, 16513158, 19306086, 20943792, 22345571 and 3 more]; HBEGF [PMID 7532385, 12972402, 16513158, 19306086]; HDAC1 [PMID 7532385, 16030167, 16439135, 16489025, 16513158, 19306086 and 1 more]; HDAC4 [PMID 7532385, 16439135, 16513158, 19306086]; HDAC8 [PMID 7532385, 16513158, 16681389, 16793930, 19306086]; HELZ2 [PMID 16030167, 29389661, 32088792]; HIBCH [PMID 7956951, 20943792, 24802182]; HIF1A [PMID 1515551, 1993070, 7532385, 7956951, 9576062, 10866824 and 19 more]; HMGB1 [PMID 7534305, 7956951, 9374527, 10802230, 12723939, 17513788 and 5 more]; HMOX1 [PMID 7532385, 7534305, 9374527, 10802230, 12723939, 16513158 and 6 more]; HNF4A [PMID 7956951, 16030167, 16891052, 17992261, 19092986, 20943792 and 1 more]; HOXA10 [PMID 15236964, 15890768, 16030167]; HOXB9 [PMID 16030167, 27182052]; HOXC6 [PMID 16030167, 25725483]; HP [PMID 7532385, 7956951, 16513158, 19306086, 20943792, 22345571 and 2 more]; HPGD [PMID 1515551, 1993070, 9576062, 12743569, 15489888, 16492401 and 9 more]; HPR [PMID 7532385, 16513158, 19306086, 22345571, 23896426]; HPRT1 [PMID 7508562, 7534305, 9374527, 10802230, 12723939, 16492401 and 15 more]; HPX [PMID 7532385, 16513158, 19306086, 22345571, 23896426]; HR [PMID 16030167, 29389661]; HRAS [PMID 9345283, 9535218, 10802230, 20626112, 27793764]; HRG [PMID 7532385, 16513158, 19306086, 22345571, 23896426].
TNF changes the state of HRNR [PMID 7532385, 16513158, 19306086, 22345571, 23896426]; HSD11B1 [PMID 16030167, 25526675]; HSD17B10 [PMID 16030167, 16891052, 19092986, 25526675, 27156127]; HSD17B2 [PMID 16030167, 21972996]; HSDL2 [PMID 16030167, 25526675]; HSF1 [PMID 7532385, 16460681, 16513158, 17244614, 19306086, 22345571]; HSF2 [PMID 16030167, 17395694]; HSP90AA1 [PMID 7956951, 16483873, 18655187, 20943792, 29991592]; HSP90B1 [PMID 7956951, 20943792, 24802182]; HSPA1A [PMID 7532385, 7534305, 9374527, 10802230, 12723939, 16460681 and 7 more]; HSPA7 [PMID 16030167, 27156127]; HSPB1 [PMID 7956951, 11174852, 16030167, 19698761, 20943792, 24802182]; HSPB8 [PMID 16030167, 22071320, 31614463]; HSPH1 [PMID 16030167, 31614463]; HTR1A [PMID 16030167, 21990073]; HTR3A [PMID 14999072, 17360702]; HTR3B [PMID 14999072, 17360702]; ICAM1 [PMID 7532385, 7534305, 7956951, 9374527, 10802230, 12723939 and 8 more]; IDH3A [PMID 16030167, 27156127]; IDO1 [PMID 12723939, 16492401, 16754782, 16834326, 16968468, 17026986 and 7 more]; IER3 [PMID 19117987]; IFNG [PMID 7532385, 9535218, 10802230, 12723939, 13678430, 15799959 and 18 more]; IGF1 [PMID 7532385, 9648927, 15809018, 16030167, 16513158, 16891052 and 5 more]; IGF1R [PMID 7532385, 9648927, 16024245, 16030167, 16513158, 19306086 and 3 more]; IGF2 [PMID 7532385, 9648927, 16030167, 16037384, 16513158, 19306086 and 1 more].
TNF changes the state of IGFALS [PMID 7532385, 16513158, 19306086, 22345571, 23896426]; IGFBP1 [PMID 16030167, 16891052, 19092986, 20085912, 26604029]; IGFBP2 [PMID 15809018, 16030167, 16891052, 19092986]; IGFBP3 [PMID 15809018, 16030167, 16891052, 19092986]; IGFBP4; IGH [PMID 7532385, 16513158, 19306086, 22345571, 23896426]; IGHA1 [PMID 7532385, 16513158, 19306086, 22345571, 23896426]; IGHG1 [PMID 7532385, 16513158, 19306086, 22345571, 23896426]; IGHG4 [PMID 7532385, 16513158, 19306086, 22345571, 23896426]; IGHM [PMID 7532385, 16513158, 19306086, 22345571, 23896426]; IGK [PMID 7532385, 16513158, 19306086, 22345571, 23896426]; IGKV1-17 [PMID 7532385, 16513158, 19306086, 23896426]; IGKV3-20 [PMID 7532385, 16513158, 19306086, 22345571, 23896426]; IGKV3D-15 [PMID 7532385, 16513158, 19306086, 22345571, 23896426]; IGL [PMID 7532385, 16513158, 19306086, 22345571, 23896426]; IGLV3-21 [PMID 7532385, 16513158, 19306086, 22345571, 23896426]; IKBKB [PMID 7532385, 9430227, 10795740, 10958661, 11429546, 11461927 and 6 more]; IKBKG [PMID 7534305, 9374527, 9430227, 10795740, 10802230, 10958661 and 9 more]; IL10 [PMID 7532385, 9535218, 10802230, 12723939, 13678430, 16492401 and 17 more]; IL11 [PMID 16030167, 16891052, 19092986, 20074812]; IL12A [PMID 1515551, 1993070, 9576062, 11369638, 12743569, 15489888 and 12 more]; IL12B [PMID 1515551, 1993070, 9576062, 11369638, 12743569, 15489888 and 12 more]; IL13 [PMID 1515551, 1993070, 9535218, 9576062, 10802230, 12743569 and 14 more]; IL18 [PMID 7534305, 7956951, 9374527, 10802230, 12723939, 18951874 and 7 more]; IL1B [PMID 2107032, 7532385, 7534305, 7956951, 8980878, 9368606 and 28 more].
TNF changes the state of IL1R1 [PMID 7534305, 9374527, 10802230, 12723939, 16354686, 19608869 and 1 more]; IL1RN [PMID 16030167, 16934544, 23937860]; IL2 [PMID 9176145, 10802230, 10843709, 10973919, 10975995, 11264281 and 24 more]; IL22 [PMID 7534305, 9374527, 10802230, 12723939, 19608869, 20978231 and 1 more]; IL3 [PMID 1530641, 7532385, 16513158, 19306086]; IL4 [PMID 1515551, 1993070, 9535218, 9576062, 10802230, 12743569 and 15 more]; IL5 [PMID 1515551, 1993070, 9576062, 12723939, 12743569, 13678430 and 20 more]; IL6 [PMID 1515551, 1993070, 7532385, 7534305, 7956951, 8584542 and 75 more]; IL6ST [PMID 7532385, 7534305, 9374527, 10802230, 12723939, 16513158 and 5 more]; ILK [PMID 16030167, 29389661, 32088792]; INF2 [PMID 16030167, 27156127]; INHBA [PMID 16030167, 16891052, 17636213, 19092986]; INS [PMID 838844, 7532385, 7956951, 9032110, 10430617, 10967106 and 32 more]; IRS1 [PMID 7956951, 10430617, 16030167, 19435893, 20943792]; ITGA4; ITGAL; ITGAM; ITGB1; ITGB1BP2 [PMID 18704935, 23184943, 23747339, 26609140]; ITGB2; ITGB3BP [PMID 16030167, 29389661]; ITIH1 [PMID 7532385, 16513158, 16768462, 18704935, 19306086, 22345571 and 3 more]; ITIH2 [PMID 7532385, 16513158, 16768462, 18704935, 19306086, 22345571 and 3 more]; ITIH3 [PMID 7532385, 16513158, 19306086, 23896426]; ITIH4 [PMID 7532385, 16513158, 19306086, 22345571, 23896426].
TNF changes the state of JAK2; JCHAIN [PMID 7532385, 16513158, 19306086, 22345571, 23896426]; JMJD1C [PMID 16030167, 29389661]; JPT2 [PMID 16030167, 27156127]; JUN [PMID 7956951, 16030167, 17088408, 17395694, 19549798, 19833897 and 4 more]; JUND [PMID 16030167, 23019147]; JUP [PMID 7532385, 16513158, 19306086, 22345571, 23896426]; KARS1 [PMID 16030167, 27156127]; KAT2B [PMID 16030167, 24771768]; KAT5 [PMID 16030167, 29389661, 32088792]; KCNMA1 [PMID 7956951, 20943792, 21413024]; KCNMB1 [PMID 7956951, 20943792, 21413024]; KEAP1 [PMID 7534305, 9374527, 10802230, 12723939, 19608869, 20978231 and 1 more]; KHDRBS2 [PMID 16030167, 27156127]; KLK3 [PMID 7532385, 15950459, 16030167, 16513158, 17253189, 19306086]; KLKB1 [PMID 7532385, 16513158, 19306086, 22345571, 23896426]; KLRC1 [PMID 16030167, 17962382]; KLRC3 [PMID 16030167, 17395694]; KMT2B [PMID 16030167, 29389661]; KMT2C [PMID 16030167, 25088689, 25725483, 27182052]; KMT2D [PMID 16030167, 25088689, 32088792]; KNG1 [PMID 7532385, 16513158, 19306086, 22345571, 23896426]; KRT1 [PMID 7532385, 16513158, 19306086, 22345571, 23896426]; KRT10 [PMID 7532385, 16513158, 19306086, 22345571, 23896426]; KRT14 [PMID 7532385, 16513158, 19306086, 22345571, 23896426].